dnd1 (ZFIN:ZDB-GENE-030828-4)
GO-CAM causal activity model. Organism: Danio rerio.

Annotated activities:
- dnd1 has RNA binding; input mylka [physical interaction: PMID 22705393]
- dnd1 has RNA binding; input zeb1b [physical interaction: PMID 22705393]
- dnd1 has mRNA 3'-UTR binding [direct assay: PMID 20587335]
- dnd1 has mRNA binding [direct assay: PMID 20587335]
- dnd1 acts causally upstream of or within mRNA stabilization [mutant phenotype: PMID 18155131]
- dnd1 acts causally upstream of or within primordial germ cell migration [mutant phenotype: PMID 26510515]
- dnd1 acts causally upstream of or within positive regulation of gene expression [direct assay: PMID 20587335]
- dnd1 acts causally upstream of or within heart contraction [mutant phenotype: PMID 19064678]
- dnd1 acts causally upstream of or within germ cell development [mutant phenotype: PMID 16129886]
- dnd1 acts causally upstream of or within regulation of cell motility [mutant phenotype: PMID 22705393]
Other statements:
- dnd1 (located in P granule) [direct assay: PMID 19013519]
- dnd1 (located in germ cell nucleus) [direct assay: PMID 19013519]